Reaction catalysed:
- pyruvate + NAD(+) + CoA = acetyl-CoA + CO2 + NADH
Rhea reactions: pyruvate + NAD(+) + CoA = acetyl-CoA + CO2 + NADH (RHEA:28042)

This is EC 1.2.1.104, pyruvate dehydrogenase system.
Other names: PDH; pyruvate dehydrogenase complex
Class: Oxidoreductases (EC 1.-.-.-) > Acting on the aldehyde or oxo group of donors (EC 1.2.-.-) > With NAD(+) or NADP(+) as acceptor (EC 1.2.1.-)
Comments:
- The pyruvate dehydrogenase system (PDH) is a large enzyme complex that belongs to the 2-oxoacid dehydrogenase system family, which also includes EC 1.2.1.25, EC 1.2.1.105, EC 1.4.1.27 and EC 2.3.1.190.
- With the exception of the glycine cleavage system, which contains 4 components, the 2-oxoacid dehydrogenase systems share a common structure, consisting of three main components, namely a 2-oxoacid dehydrogenase (E1), a dihydrolipoamide acyltransferase (E2), and a dihydrolipoamide dehydrogenase (E3).
- The reaction catalyzed by this system is the sum of three activities: EC 1.2.4.1, EC 2.3.1.12, and EC 1.8.1.4.
- The mammalian system also includes E3 binding protein, which is involved in the interaction between the E2 and E3 subunits.
